Shed Sdc-1 induces the activation of EGFR and downstream signalling pathways via sHB-EGF
Shed Syndecan-1 is involved in chemotherapy resistance via the EGFR pathway in colorectal cancer. X Wang, et al. Br J Cancer. 2014 Nov 11;111(10):1965-1976. PMC4229635, F6

Shed Sdc-1 induces the activation of EGFR and downstream signalling pathways via sHB-EGF. (A) HB-EGF can be proteolytically cleaved by MMP and released as soluble HB-EGF (sHB-EGF). In addition, sHB-EGF can be produced by the cellular microenvironment. sHB-EGF and Sdc-1 form membrane-anchored complexes by binding HS chains situated at the Sdc-1 ectodomain. Together they activate EGFR on adjacent epithelial cells and thereby stimulate the Ras-Raf-MEK-ERK pathway. (B) The Sdc-1 ectodomain can shed from cell surfaces by MMP-7 andMMP-9 proteolysis. Heparanase accelerates shedding of Sdc-1 by inducing MMP-9 expression and reducing the amount of HS chains, thus soluble Sdc-1 (sSdc-1) is formed. In addition, sHB-EGF can bind to HS chains situated at the shed Sdc-1. The structure and function of soluble HB-EGF/Sdc-1 complexes may differ from membrane-anchored HB-EGF/Sdc-1 complexes, and may enhance the activation of EGFR and downstream Ras-Raf-MEK-ERK pathways, thus further promote the resistance to chemotherapy.

Candidate Homo sapiens genes, from OCR of the figure and alias matching: MMP9, MMP7, HBEGF, EGFR
